Pathway: biotin biosynthesis
Organism: Desulfosudis oleivorans (strain DSM 6200 / JCM 39069 / Hxd3) (Desulfococcus oleovorans)

Class: Cofactor biosynthesis

Member: Putative 8-amino-7-oxononanoate synthase, gene bioF (Dole_0680), UniProt A8ZUS7, EC 2.3.1.47
  6-carboxyhexanoyl-[ACP] + L-alanine + H(+) = (8S)-8-amino-7-oxononanoate + holo-[ACP] + CO2 [RHEA:42288]
  Cofactors: pyridoxal 5'-phosphate

Sub-pathway: biotin from 7,8-diaminononanoate
Step 2 of 2: Biotin synthase, gene bioB (Dole_0682), UniProt A8ZUS9, EC 2.8.1.6
  (4R,5S)-dethiobiotin + (sulfur carrier)-SH + 2 reduced [2Fe-2S]-[ferredoxin] + 2 S-adenosyl-L-methionine = (sulfur carrier)-H + biotin + 2 5'-deoxyadenosine + 2 L-methionine + 2 oxidized [2Fe-2S]-[ferredoxin] [RHEA:22060]
  Cofactors: [4Fe-4S] cluster, [2Fe-2S] cluster
  Evidence for the pathway: by sequence model
